EZR (Homo sapiens): relations recorded in PhosphoSitePlus

EZR has its phosphorylation controlled by AKT2 [PMID 10893267, 10970850, 11146558, 14504278, 14993232, 15197272 and 49 more]; EGFR [PMID 1382070, 9230083, 10377409, 12560083, 14504278, 15197272 and 18 more]; FER [PMID 1382070, 9230083, 10377409, 12560083, 14504278, 15197272 and 26 more]; GRK2 [PMID 10893267, 10970850, 11146558, 14504278, 14993232, 15197272 and 49 more]; LCK [PMID 1382070, 9230083, 12560083, 14504278, 15531580, 15647376 and 9 more]; LRRK2 [PMID 10893267, 10970850, 11146558, 14504278, 14993232, 15197272 and 49 more]; MAP3K8 [PMID 10893267, 10970850, 11146558, 14504278, 14993232, 15197272 and 49 more]; MAP4K4 [PMID 10893267, 10970850, 11146558, 14504278, 14993232, 15197272 and 49 more]; PRKACA [PMID 12840026, 16438931, 23312004, 25301939, 26010871, 26405038 and 3 more]; PRKCA [PMID 10893267, 10970850, 11146558, 14504278, 14993232, 15197272 and 49 more]; PRKCI [PMID 10893267, 10970850, 11146558, 14504278, 14993232, 15197272 and 49 more]; PRKCQ [PMID 10893267, 10970850, 11146558, 12154370, 14504278, 14993232 and 50 more]; ROCK1 [PMID 10893267, 10970850, 11146558, 14504278, 14993232, 15197272 and 49 more]; SLK [PMID 10893267, 10970850, 11146558, 14504278, 14993232, 15197272 and 49 more]; SRC [PMID 1382070, 9230083, 12560083, 14504278, 15531580, 15623525 and 18 more]; STK10 [PMID 10893267, 10970850, 11146558, 14504278, 14993232, 15197272 and 49 more]; STK26 [PMID 10893267, 10970850, 11146558, 14504278, 14993232, 15197272 and 49 more].
EZR has its state changed by PRKCA [PMID 10893267, 10970850, 11146558, 14504278, 14993232, 15197272 and 49 more]; ROCK1 [PMID 1643657, 8858161, 9265657, 9456324, 10893267, 10970850 and 54 more].